Akr1b3, aldo-keto reductase family 1, member B3 (aldose reductase) (Mus musculus)
============================================================

Lipid-related gene in the LIPID MAPS Proteome Database (LMP002357). Gene ID 11677. UniProt P45376.

Synonyms: ALR2; AR; Ahr-1; Ahr1; Akr1b1; Aldor1; Aldr1
Alternate names: aldose reductase; aldehyde reductase 1; aldo-keto reductase family 1, member B1 (aldose reductase)
Map Location: 6 B1 6 14.87 cM
EC Number: 1.1.1.21
Catalytic Activity: Alditol + NAD(P)(+) = aldose + NAD(P)H.
Function: Catalyzes the NADPH-dependent reduction of a wide variety of carbonyl-containing compounds to their corresponding alcohols with a broad range of catalytic efficiencies.
Similarity: Belongs to the aldo/keto reductase family. {ECO:0000305}.
Subcellular Location: Cytoplasm.
Subunit: Monomer.
Tissue Specificity: Abundant in the testis, skeletal muscle and kidney.
KEGG pathways: Glycerolipid metabolism; Pentose and glucuronate interconversions
Reactome pathways: Pregnenolone biosynthesis
GO function: alditol:NADP+ 1-oxidoreductase activity (IDA); glyceraldehyde oxidoreductase activity (IEA)
GO process: daunorubicin metabolic process (IEA); doxorubicin metabolic process (IEA)
GO component: cytoplasm (IEA); extracellular vesicular exosome (IEA); nucleus (IEA)
Domains: Aldo/keto reductase; Aldo/keto reductase subgroup; Aldo/keto reductase, conserved site; NADP-dependent oxidoreductase domain